MNXR195771: 3,4-dihydroxy-9,10-secoandrosta-1,3,5(10)-triene-9,17-dione:oxygen 4,5-oxidoreductase (decyclizing)

Reaction: (1E,2Z)-3-hydroxy-5,9,17-trioxo-4,5:9,10-disecoandrosta-1(10),2-dien-4-oate + H(+) = 3,4-dihydroxy-9,10-secoandrosta-1,3,5(10)-triene-9,17-dione + O2
Mass and charge balanced.
EC numbers: 1.13.11.25 (3,4-dihydroxy-9,10-secoandrosta-1,3,5(10)-triene-9,17-dione 4,5-dioxygenase)

The same reaction in each source database:
- KEGG R04597 (3,4-dihydroxy-9,10-secoandrosta-1,3,5(10)-triene-9,17-dione:oxygen 4,5-oxidoreductase (decyclizing)): 3,4-Dihydroxy-9,10-secoandrosta-1,3,5(10)-triene-9,17-dione + Oxygen <=> 3-Hydroxy-5,9,17-trioxo-4,5:9,10-disecoandrosta-1(10),2-dien-4-oate
- MetaCyc 1.13.11.25-RXN: 3,4-dihydroxy-9,10-secoandrosta-1,3,5(10)-triene-9,17-dione + dioxygen => H+ + (1E,2Z)-3-hydroxy-5,9,17-trioxo-4,5:9,10-disecoandrosta-1 (10),2-dien-4-oate
- Rhea 21352: 3,4-dihydroxy-9,10-secoandrosta-1,3,5(10)-triene-9,17-dione + O2 = (1E,2Z)-3-hydroxy-5,9,17-trioxo-4,5:9,10-disecoandrosta-1(10),2-dien-4-oate + H(+)
